Change in metabolites of the metabolic pathways in shoots of JD8 and JD17 after 15 days of drought treatment, metabolic changes for wheat plants upon drought stress obtained from OPLS-DA analysis
Metabolic responses to drought stress in the tissues of drought-tolerant and drought-sensitive wheat genotype seedlings. Rui Guo, et al. AoB Plants. 2018 Apr;10(2):ply016. PMC5881611, F4

Change in metabolites of the metabolic pathways in shoots of JD8 and JD17 after 15 days of drought treatment, metabolic changes for wheat plants upon drought stress obtained from OPLS-DA analysis. The proposed metabolic pathways were based on web-based metabolic pathway database MetaCyc (http://www.metacyc.org) and the literature. Metabolites with red boxes denote significant increases while with green ones denote significant decreases. The bold-lettered metabolites were detected in this study. The level of significance was set at P < 0.05.

Text mining of the figure suggests these Mus musculus genes: Ds, gs, Gs
